glycerol degradation I in Acinetobacter baylyi ADP1
Subsystem of OptFlux repository model iAbaylyiV4, a genome-scale metabolic model of Acinetobacter baylyi ADP1. It holds 1 reaction and 1 gene.
The model file names no subsystems; reactions are grouped by the subsystem or pathway that their identifiers have in BiGG, VMH, KEGG or MetaCyc, so a group may be only a fragment of its pathway.

- glycerol + atp => glycerol-3-phosphate + adp in the cytosol. glycerol kinase, encoded by glpK.